MNXR160378: Formation of 2-Palmitoylglycerophosphocholine by Phospholipase A2

Reaction: 2-palmitoylglycerophosphocholine + R total 2 position (MNXM739609) = phosphatidylcholine(1+) (MNXM726687) + H2O (WATER)
Not balanced or not checked.
Compounds:
- 2-palmitoylglycerophosphocholine (named as in the source reaction)
- R total 2 position (MNXM739609; biggM:Rtotal2), CO2*, charge -1, SMILES [*]C(=O)[O-]
- phosphatidylcholine(1+) (MNXM726687; chebi:49183), C10H19NO8P*2, charge 1, SMILES [*]C(=O)OCC(COP(=O)(O)OCC[N+](C)(C)C)OC([*])=O
- H2O (WATER; mnx:WATER), H2O, charge 0, SMILES [H]O[H]

The same reaction in each source database:
- BiGG PCHOL2PALM_HSPLA2 (Formation of 2-Palmitoylglycerophosphocholine by Phospholipase A2): H+ + R total 2 position + 2-Palmitoylglycerophosphocholine = H2O H2O + Phosphatidylcholine (homo sapiens)
